# Yttrium Y 90 epratuzumab tetraxetan (USAN)
KEGG drug D06349

## Properties
  Type: Antibody-drug conjugate

## Efficacy
  Antineoplastic, Radioactive agent, Anti-CD22 antibody

## Targets
  CD22 (SIGLEC2)

## Pathways of the targets
  Cell adhesion molecule (CAM) interaction (hsa04514)
  Hematopoietic cell lineage (hsa04640)
  B cell receptor signaling pathway (hsa04662)

## Classification
  Target-based classification of drugs > Cell surface molecules and ligands > Cell adhesion molecules: Ig superfamiy > SIGLEC family > CD22 (SIGLEC2)

## Comment
  Radioimmunotherapy (RAIT) for non-Hodgkin's B-cell lymphoma

## Cross-references
  CAS: 501423-25-2
  PubChem: 47208006
